An enzyme

Reaction
  malonyl-CoA + anthranilate = CoA + N-malonylanthranilate

Reactions in KEGG
  Malonyl-CoA + Anthranilate <=> CoA + N-Malonylanthranilate (R00989)

Substrates
  malonyl-CoA; anthranilate

Products
  CoA; N-malonylanthranilate

Name of this enzyme: anthranilate N-malonyltransferase
EC 2.3.1.113
Class: Transferases > Acyltransferases > Transferring groups other than aminoacyl groups
Systematic name: malonyl-CoA:anthranilate N-malonyltransferase

History
  EC 2.3.1.113 created 1989

References
  Matern U et al. N-malonyltransferases from peanut. Arch Biochem Biophys 235:218-27 (1984) PMID:6497391
